FAM187A
Organism: Homo sapiens
Protein name: Ig-like V-type domain-containing protein FAM187A

Ligands in cell-cell communication lists:
1. CNTN5 (Contactin-5): listed by Cellinker (via LIANA), NicheNet v2